3-phenylpropanoate degradation in Dechloromonas aromatica (strain RCB)

Class: Aromatic compound metabolism

Member: 2,3-dihydroxyphenylpropionate/2,3-dihydroxicinnamic acid 1,2-dioxygenase 1, gene mhpB1 (Daro_0901), UniProt Q47HM4, EC 1.13.11.16
  3-(2,3-dihydroxyphenyl)propanoate + O2 = (2Z,4E)-2-hydroxy-6-oxonona-2,4-dienedioate + H(+) [RHEA:23840]
  (2E)-3-(2,3-dihydroxyphenyl)prop-2-enoate + O2 = (2Z,4E,7E)-2-hydroxy-6-oxonona-2,4,7-trienedioate + H(+) [RHEA:25054]
  Cofactors: Fe(2+)
  Function: Catalyzes the non-heme iron(II)-dependent oxidative cleavage of 2,3-dihydroxyphenylpropionic acid and 2,3-dihydroxicinnamic acid into 2-hydroxy-6-ketononadienedioate and 2-hydroxy-6-ketononatrienedioate, respectively.
  Evidence for the pathway: by sequence model
Member: 2,3-dihydroxyphenylpropionate/2,3-dihydroxicinnamic acid 1,2-dioxygenase 2, gene mhpB2 (Daro_1353), UniProt Q47GC9, EC 1.13.11.16
  3-(2,3-dihydroxyphenyl)propanoate + O2 = (2Z,4E)-2-hydroxy-6-oxonona-2,4-dienedioate + H(+) [RHEA:23840]
  (2E)-3-(2,3-dihydroxyphenyl)prop-2-enoate + O2 = (2Z,4E,7E)-2-hydroxy-6-oxonona-2,4,7-trienedioate + H(+) [RHEA:25054]
  Cofactors: Fe(2+)
  Evidence for the pathway: by sequence model
Member: 2-hydroxy-6-oxononadienedioate/2-hydroxy-6-oxononatrienedioate hydrolase 1, gene mhpC1 (Daro_0911), UniProt Q47HL4, EC 3.7.1.14
  (2Z,4E)-2-hydroxy-6-oxonona-2,4-dienedioate + H2O = (2Z)-2-hydroxypenta-2,4-dienoate + succinate + H(+) [RHEA:34187]
  (2Z,4E,7E)-2-hydroxy-6-oxonona-2,4,7-trienedioate + H2O = (2Z)-2-hydroxypenta-2,4-dienoate + fumarate + H(+) [RHEA:34191]
  Function: Catalyzes the cleavage of the C5-C6 bond of 2-hydroxy-6-oxononadienedioate and 2-hydroxy-6-oxononatrienedioate, a dienol ring fission product of the bacterial meta-cleavage pathway for degradation of phenylpropionic acid.
  Evidence for the pathway: by sequence model
Member: 2-hydroxy-6-oxononadienedioate/2-hydroxy-6-oxononatrienedioate hydrolase 2, gene mhpC2 (Daro_1361), UniProt Q47GC1, EC 3.7.1.14
  (2Z,4E)-2-hydroxy-6-oxonona-2,4-dienedioate + H2O = (2Z)-2-hydroxypenta-2,4-dienoate + succinate + H(+) [RHEA:34187]
  (2Z,4E,7E)-2-hydroxy-6-oxonona-2,4,7-trienedioate + H2O = (2Z)-2-hydroxypenta-2,4-dienoate + fumarate + H(+) [RHEA:34191]
  Function: Catalyzes the cleavage of the C5-C6 bond of 2-hydroxy-6-oxononadienedioate and 2-hydroxy-6-oxononatrienedioate, a dienol ring fission product of the bacterial meta-cleavage pathway for degradation of phenylpropionic acid.
  Evidence for the pathway: by sequence model
Member: 2-keto-4-pentenoate hydratase 1, gene mhpD1 (Daro_0905), UniProt Q47HM0, EC 4.2.1.80
  (S)-4-hydroxy-2-oxopentanoate = (2Z)-2-hydroxypenta-2,4-dienoate + H2O [RHEA:22580]
  Cofactors: a divalent metal cation
  Function: Catalyzes the conversion of 2-hydroxypentadienoic acid (enolic form of 2-oxopent-4-enoate) to 4-hydroxy-2-ketopentanoic acid.
  Evidence for the pathway: by sequence model
Member: 2-keto-4-pentenoate hydratase 2, gene mhpD2 (Daro_1354), UniProt Q47GC8, EC 4.2.1.80
  (S)-4-hydroxy-2-oxopentanoate = (2Z)-2-hydroxypenta-2,4-dienoate + H2O [RHEA:22580]
  Cofactors: a divalent metal cation
  Evidence for the pathway: by sequence model
